MNXR122611: RXN-9058.c

Reaction: (6aS,12aS)-9-hydroxy-2,3-dimethoxy-8-(3-methylbut-2-enyl)-6a,12a-dihydro-6H-[1]benzopyrano[3,4-b][1]benzopyran-12-one (MNXM6424) = 9-demethylmunduserone (MNXM6985)
Not balanced or not checked.
Compounds:
- (6aS,12aS)-9-hydroxy-2,3-dimethoxy-8-(3-methylbut-2-enyl)-6a,12a-dihydro-6H-[1]benzopyrano[3,4-b][1]benzopyran-12-one (MNXM6424; chebi:92599), C23H24O6, charge 0, SMILES COC1=C(OC)C=C2C(=C1)OC[C@H]1OC3=C(C=CC(O)=C3CC=C(C)C)C(=O)[C@@H]21
- 9-demethylmunduserone (MNXM6985; metacycM:CPD-9533), C18H16O6, charge 0, SMILES COC1=CC2=C(C=C1OC)[C@@H]1C(=O)C3=C(C=C(O)C=C3)O[C@@H]1CO2

The same reaction in each source database:
- MetaCyc RXN-9058: 9-demethylmunduserone => rot-2'-enonate
- ModelSEED rxn25335 (RXN-9058.c): 9-Demethylmunduserone = rot-2'-enonate
